Tcf7: innate immunity interactions
Curated in InnateDB. Organism: Mus musculus.

Tcf7 interacts with Foxo1 (physical association; Tcf7 dna). chromatin immunoprecipitation assay, effector T cell, spleen, PMID 23932570